Possible signaling pathway linking intracellular Mg deficiency and insulin resistance in a positive feedback loop
Magnesium, Oxidative Stress, Inflammation, and Cardiovascular Disease. Man Liu, et al. Antioxidants (Basel). 2020 Oct;9(10):907. PMC7598282, F4

A possible signaling pathway linking intracellular Mg deficiency and insulin resistance in a positive feedback loop.
